Glycolysis/Gluconeogenesis in Escherichia coli str. K-12 substr. MG1655
Subsystem of iML1515, a genome-scale metabolic model of Escherichia coli str. K-12 substr. MG1655. It holds 23 reactions and 36 genes.

reaction | equation | compartment | EC | gene rule | PMID
ENO: Enolase | D-Glycerate 2-phosphate ⇌ H2O + Phosphoenolpyruvate | cytosol | 4.2.1.11 | eno [b2779] | -
PYK: Pyruvate kinase | ADP + H+ + Phosphoenolpyruvate → ATP + Pyruvate | cytosol | 2.7.1.40 | pykA [b1854] or pykF [b1676] | -
PPS: Phosphoenolpyruvate synthase | ATP + H2O + Pyruvate → AMP + 2 H+ + Phosphoenolpyruvate + Phosphate | cytosol | 2.7.9.2 | ppsA [b1702] | -
PDH: Pyruvate dehydrogenase | Coenzyme A + Nicotinamide adenine dinucleotide + Pyruvate → Acetyl-CoA + CO2 + Nicotinamide adenine dinucleotide - reduced | cytosol | 1.8.1.4, 1.2.1.51, 1.2.4.1, 2.3.1.12 | aceF [b0115] and lpd [b0116] and aceE [b0114] | -
G1PPpp: Glucose-1-phosphatase | D-Glucose 1-phosphate + H2O → D-Glucose + Phosphate | periplasm | 3.1.3.10 | agp [b1002] or phoA [b0383] | -
PGM: Phosphoglycerate mutase | D-Glycerate 2-phosphate ⇌ 3-Phospho-D-glycerate | cytosol | 5.4.2.1, 5.4.2.11, 5.4.2.12 | gpmA [b0755] or gpmM [b3612] | -
PGK: Phosphoglycerate kinase | 3-Phospho-D-glycerate + ATP ⇌ 3-Phospho-D-glyceroyl phosphate + ADP | cytosol | 2.7.2.3 | pgk [b2926] | -
GAPD: Glyceraldehyde-3-phosphate dehydrogenase | Glyceraldehyde 3-phosphate + Nicotinamide adenine dinucleotide + Phosphate ⇌ 3-Phospho-D-glyceroyl phosphate + H+ + Nicotinamide adenine dinucleotide - reduced | cytosol | 1.2.1.12, 1.2.1.59 | gapA [b1779] | -
FBP: Fructose-bisphosphatase | D-Fructose 1,6-bisphosphate + H2O → D-Fructose 6-phosphate + Phosphate | cytosol | 3.1.3.11 | fbp [b4232] or glpX [b3925] or yggF [b2930] or yidA [b3697] | -
PGI: Glucose-6-phosphate isomerase | D-Glucose 6-phosphate ⇌ D-Fructose 6-phosphate | cytosol | 5.3.1.9 | pgi [b4025] | -
F6PA: Fructose 6-phosphate aldolase | D-Fructose 6-phosphate ⇌ Dihydroxyacetone + Glyceraldehyde 3-phosphate | cytosol | 4.1.2 | fsaA [b0825] or fsaB [b3946] | -
FBA: Fructose-bisphosphate aldolase | D-Fructose 1,6-bisphosphate ⇌ Dihydroxyacetone phosphate + Glyceraldehyde 3-phosphate | cytosol | 4.1.2.13 | fbaA [b2925] or fbaB [b2097] | -
TPI: Triose-phosphate isomerase | Dihydroxyacetone phosphate ⇌ Glyceraldehyde 3-phosphate | cytosol | 5.3.1.1 | tpiA [b3919] | -
PFK: Phosphofructokinase | ATP + D-Fructose 6-phosphate → ADP + D-Fructose 1,6-bisphosphate + H+ | cytosol | 2.7.1.11 | pfkA [b3916] or pfkB [b1723] | -
GLGC: Glucose-1-phosphate adenylyltransferase | ATP + D-Glucose 1-phosphate + H+ → ADPglucose + Diphosphate | cytosol | 2.7.7.27 | glgC [b3430] | -
GLCS1: Glycogen synthase (ADPGlc) | ADPglucose → ADP + Glycogen + H+ | cytosol | 2.4.1.21 | glgA [b3429] | -
GLCP: Glycogen phosphorylase | Glycogen + Phosphate → D-Glucose 1-phosphate | cytosol | - | glgP [b3428] or malP [b3417] | -
G1PP: Glucose-1-phosphatase | D-Glucose 1-phosphate + H2O → D-Glucose + Phosphate | cytosol | 3.1.3.10 | hxpA [b2293] or yihX [b3885] or yidA [b3697] | -
HEX1: Hexokinase (D-glucose:ATP) | ATP + D-Glucose → ADP + D-Glucose 6-phosphate + H+ | cytosol | 2.7.1.1, 2.7.1.2 | glk [b2388] | -
G6PP: Glucose-6-phosphate phosphatase | D-Glucose 6-phosphate + H2O → D-Glucose + Phosphate | cytosol | 3.1.3.9, 3.1.3.58 | ybiV [b0822] or yigL [b3826] or hxpA [b2293] | -
GLBRAN2: 1,4-alpha-glucan branching enzyme (glycogen -> bglycogen) | Glycogen → Branching glycogen | cytosol | 2.4.1.18 | glgB [b3432] | -
GLCP2: Glycogen phosphorylase | Branching glycogen + Phosphate → D-Glucose 1-phosphate | cytosol | 2.4.1.1 | malP [b3417] or glgP [b3428] | -
GLDBRAN2: Glycogen debranching enzyme (bglycogen -> glycogen) | Branching glycogen → Glycogen | cytosol | 2.4.1.18 | glgX [b3431] | -